Organism: Homo sapiens

Regulation collected from pathway and interaction resources:
1. JUN (Transcription factor Jun) activates [this gene product] [HINT, HPRD, HuRI, IntAct, Lit-BM-17, Wang; PMID 20102225, 25609649, 26496610, 33961781, 9160889, 11708771, 32296183, 26186194]
2. MAPK3 (Mitogen-activated protein kinase 3) acts on [this gene product] [PhosphoSite; PMID 18452278, 21712546, 25547114]
3. FOS (Protein c-Fos) activates [this gene product] [SPIKE, Wang; PMID 16189514]
4. Signalling regulators without a cited paper, each acts on [this gene product]: MAPK1 [PhosphoSite]
5. Signalling regulators without a cited paper, each activates [this gene product]: TP63 [Wang]
6. AR (Androgen receptor) regulates transcription of [this gene product] [HTRIdb; PMID 20610535]
7. STAT5A (Signal transducer and activator of transcription 5A) induces transcription of [this gene product] [ExTRI, IntAct, NTNU.Curated, DoRothEA confidence D; PMID 24587342]
8. hsa-miR-597-3p targets the mRNA of [this gene product] [miRTarBase; PMID 33000177]
9. Phosphorylation at Ser320 by MAPK3 [PhosphoSite]; MAPK1 [PhosphoSite]
10. Phosphorylation at Thr322 by MAPK3 [PhosphoSite]; MAPK1 [PhosphoSite]
11. Binding partners, no direction known: ATF2 [HINT, HuRI, IntAct; PMID 20102225, 33961781, 32296183]; ATF7 [HINT, IntAct; PMID 20102225, 33961781]; BACH2 [HINT, HuRI, IntAct; PMID 33961781, 32296183]; CREB5 [HINT, HuRI, IntAct; PMID 33961781, 25416956, 27107012, 32296183]; DDIT3 [HINT, HuRI, IntAct, SPIKE; PMID 20102225, 27107012, 32296183, 16189514]; DDIT3 [HINT, HuRI, IntAct, SPIKE; PMID 20102225, 27107012, 32296183, 16189514]; JUNB [HINT, HPRD, HuRI, IntAct, SPIKE; PMID 19321746, 20102225, 26496610, 33961781, 14499865, 32296183, 16189514]; JUND [HINT, HPRD, IntAct; PMID 20102225, 26496610, 33961781, 10713367, 12052862]

Intercellular roles and location: intracellular
NetPath pathways: Corticotropin-releasing hormone (CRH)

Target: FOSL2
Identifier: P15408
Protein name: Fos-related antigen 2